RPL9B (SGD:S000005011)
Organism: Saccharomyces cerevisiae S288C
Type: Gene Ontology causal activity model

Annotated activities:
- RPL9B acts in cytoplasmic translation [direct assay: PMID 18782943]
- RPL9B has structural constituent of ribosome [direct assay: PMID 18782943]
Other statements:
- RPL9B (part of cytosolic large ribosomal subunit) [direct assay: PMID 18782943]